# BCKDK
Organism: Homo sapiens
Identifier: O14874
Protein name: Branched-chain alpha-ketoacid dehydrogenase kinase

Regulation collected from pathway and interaction resources:
1. BCKDK (Branched-chain alpha-ketoacid dehydrogenase kinase) acts on BCKDK [HINT, Kinexus; PMID 37558654, 7649998]
2. SRC (Proto-oncogene tyrosine-protein kinase Src) activates BCKDK [PhosphoSite, REACH, SIGNOR, Sparser; PMID 32238881]
3. AR (Androgen receptor) regulates transcription of BCKDK [HTRIdb; PMID 20610535]
4. Phosphorylation at Ser52 by BCKDK [KEA; PMID 7649998]
5. Phosphorylation at Tyr246 by SRC [PhosphoSite, REACH, SIGNOR, Sparser; PMID 32238881]
6. Binding partners, no direction known: STAT3 [InnateDB, Lit-BM-17; PMID 21988832]

Intercellular roles and location: intracellular, receptor